Organism: Homo sapiens
Source: OmniPath curated transcription factor targets

Targets, with the resources that list them (3):
- FOS (Fos proto-oncogene, AP-1 transcription factor subunit): CollecTRI, DoRothEA, NTNU.Curated, TRRUST; PMID 17182846
- PELP1 (proline, glutamate and leucine rich protein 1): CollecTRI, DoRothEA, TRRUST; PMID 19605405
- TNFSF11 (TNF superfamily member 11): CollecTRI, CytReg, DoRothEA, TRRUST; PMID 17891780

Transcription factor: DACH1 (dachshund family transcription factor 1)
